Target: ZNF664
Organism: Homo sapiens
Identifier: Q8N3J9
Protein name: Zinc finger protein 664

Regulation collected from pathway and interaction resources:
- EGR1 (Early growth response protein 1) regulates transcription of ZNF664 [HOCOMOCO, PAZAR, DoRothEA confidence C; PMID 20690147]

Intercellular roles and location: intracellular